Curated chemical-gene interactions, Comparative Toxicogenomics Database
Organism: Homo sapiens

The compound results in increased expression of protein:
- CSNK2A1, HES1, KDM5A, MYC (PMID 32234357)
- TFAM (PMID 33945864)

The compound results in increased expression of mRNA:
- CYP3A4, NR1I2 (PMID 30303438)
- HCN4 (PMID 32234357)

The compound results in increased phosphorylation of protein:
- DNM1L, MFF (PMID 33945864)

The compound affects the expression of protein:
- EP300, NOTCH1 (PMID 32234357)

The compound results in decreased expression of protein:
- MFN1, OPA1 (PMID 33945864)

The compound results in decreased expression of mRNA:
- CDK1 (PMID 32598336)

The compound results in increased expression of protein modified form:
- NOTCH1 (PMID 32234357)

Interactions in context:
- ABCB1 affects the transport of the compound (PMID 23562926)
- ABCB1 results in decreased susceptibility to the compound (PMID 23562926)
- the compound inhibits the reaction [ABCB11 protein results in increased transport of Taurodeoxycholic Acid] (PMID 35101544)
- [Fluvoxamine results in decreased activity of CYP1A2 protein] which results in increased chemical synthesis of the compound metabolite (PMID 21277363)
- [Omeprazole results in decreased activity of CYP2C19 protein] which results in decreased chemical synthesis of the compound metabolite (PMID 21277363)
- CYP2C8 protein results in increased metabolism of the compound (PMID 21277363)
- [Gemfibrozil results in decreased activity of CYP2C8 protein] which affects the chemical synthesis of the compound metabolite (PMID 21277363)
- [Amiodarone results in decreased activity of CYP2C9 protein] which results in decreased chemical synthesis of the compound metabolite (PMID 21277363)
- CYP2C9 protein results in increased metabolism of the compound (PMID 21277363)
- [CYP2C9 protein results in increased metabolism of the compound] which results in increased chemical synthesis of 16-O-demethylaconitine (PMID 21277363)
- CYP2D6 protein results in increased metabolism of the compound (PMID 21277363)
- [CYP2D6 protein results in increased metabolism of the compound] which results in increased chemical synthesis of 16-O-demethylaconitine (PMID 21277363)
- [Quinidine results in decreased activity of CYP2D6 protein] which results in decreased chemical synthesis of the compound metabolite (PMID 21277363)
- [the compound co-treated with mesaconitine co-treated with hypaconitine] results in increased expression of CYP3A4 mRNA (PMID 30303438)
- CYP3A4 protein results in increased metabolism of the compound (PMID 21277363)
- [CYP3A4 protein results in increased metabolism of the compound] which results in increased chemical synthesis of 16-O-demethylaconitine (PMID 21277363)
- CYP3A5 protein results in increased metabolism of the compound (PMID 21277363)
- [CYP3A5 protein results in increased metabolism of the compound] which results in increased chemical synthesis of 16-O-demethylaconitine (PMID 21277363)
- crenigacestat affects the reaction [the compound affects the expression of EP300 protein] (PMID 32234357)
- the compound promotes the reaction [NOTCH1 protein modified form binds to HCN4 promoter] (PMID 32234357)
- crenigacestat inhibits the reaction [the compound results in increased expression of HES1 protein] (PMID 32234357)
- the compound promotes the reaction [NOTCH1 protein modified form binds to KDM5A protein] (PMID 32234357)
- crenigacestat inhibits the reaction [the compound results in increased expression of KDM5A protein] (PMID 32234357)
- crenigacestat affects the reaction [the compound affects the expression of NOTCH1 protein] (PMID 32234357)
- crenigacestat inhibits the reaction [the compound results in increased expression of NOTCH1 protein modified form] (PMID 32234357)
- the compound analog inhibits the reaction [Nicotine promotes the reaction [RB1 protein binds to RAF1 protein]] (PMID 16862215)
- the compound inhibits the reaction [SLC22A2 protein results in increased uptake of Tetraethylammonium] (PMID 23770354)

Effects on cell and tissue processes:
- the compound affects ATP metabolic process, in Neurons, Cell Line, Tumor (PMID 33945864)
- [the compound affects ATP metabolic process] which results in decreased abundance of Adenosine Triphosphate, in Neurons, Cell Line, Tumor (PMID 33945864)
- [the compound analog binds to and results in decreased activity of CHRNA7 protein] inhibits the reaction [Nicotine results in increased cell population proliferation], in Lung, Cell Line, Tumor (PMID 16862215)
- [the compound analog binds to and results in decreased activity of CHRNA7 protein] inhibits the reaction [Nicotine results in increased cell population proliferation], in Lung, Microvessels, Endothelial Cells, Cells, Cultured (PMID 16862215)
- [the compound analog binds to and results in decreased activity of CHRNA7 protein] inhibits the reaction [Nicotine results in increased cell population proliferation], in Bronchi, Epithelial Cells, Cells, Cultured (PMID 16862215)
- the compound affects cellular metabolic process, in Neurons, Cell Line, Tumor (PMID 33945864)
- the compound results in decreased cellular metabolic process, in Myocytes, Cardiac, Cell Line (PMID 32234357)
- the compound results in decreased cellular respiration, in Neurons, Cell Line, Tumor (PMID 33945864)
- the compound affects mitochondrial DNA replication, in Neurons, Cell Line, Tumor, Mitochondria (PMID 33945864)
- the compound affects reactive oxygen species metabolic process, in Myocytes, Cardiac, Cell Line, Mitochondria (PMID 32234357)
- the compound affects reactive oxygen species metabolic process, in Neurons, Cell Line, Tumor (PMID 33945864)
- [the compound affects reactive oxygen species metabolic process] which results in increased abundance of Reactive Oxygen Species, in Myocytes, Cardiac, Cell Line, Mitochondria (PMID 32234357)
- [the compound affects reactive oxygen species metabolic process] which results in increased abundance of Reactive Oxygen Species, in Neurons, Cell Line, Tumor (PMID 33945864)
- the compound affects succinate dehydrogenase activity, in Neurons, Cell Line, Tumor (PMID 33945864)

Compound: Aconitine (MeSH D000157)
